Pathway figure: Acetylcysteine for Acetaminophen Poisoning
Paper: Acetylcysteine for Acetaminophen Poisoning. Kennon J. Heard. N Engl J Med. 2008 Jul 17;359(3):285-292. PMC2637612, F1

Caption: The primary pathways for acetaminophen metabolism (Panel A) are glucuronidation and sulfation to nontoxic metabolites. Approximately 5% of a therapeutic dose is metabolized by cytochrome P450 2E1 to the electrophile N-acetyl-p-benzoquinone imine (NAPQI). NAPQI is extremely toxic to the liver. Ordinarily, NAPQI is rapidly detoxified by interaction with glutathione to form cysteine and mercapturic acid conjugates. If glutathione is depleted, NAPQI interacts with various macromolecules, leading to hepatocyte injury and death. Glutathione is synthesized from the amino acids cysteine, glutamate, and glycine by means of the pathway shown in Panel B. Glutamate and glycine are present in abundance in hepatocytes; the availability of cysteine is the rate-limiting factor in glutathione synthesis. However, cysteine itself is not well absorbed after oral administration. Acetylcysteine, in contrast, is readily absorbed and rapidly enters cells, where it is hydrolyzed to cysteine, thus providing the limiting substrate for glutathione synthesis.
